Gapdh: innate immunity interactions
Curated in InnateDB. Organism: Mus musculus.

- CAMP interacts with Gapdh (physical association). affinity chromatography technology, macrophage, ascites, PMID 19605696
- Polr2a interacts with Gapdh (physical association; Gapdh dna). chromatin immunoprecipitation assay, macrophage, bone marrow, PMID 26179904